Organism: Agathobacter rectalis (strain ATCC 33656 / DSM 3377 / JCM 17463 / KCTC 5835 / VPI 0990) (Eubacterium rectale)

Sub-pathway: acetyl-CoA from acetate
Step 1 of 2: Acetate kinase, gene ackA (EUBREC_1494), UniProt C4Z917, EC 2.7.2.1
  acetate + ATP = acetyl phosphate + ADP [RHEA:11352]
  Cofactors: Mg(2+), Mn(2+)
  Location: Cytoplasm
  Evidence for the pathway: by sequence model

Pathway: acetyl-CoA biosynthesis (metabolic intermediate biosynthesis) in Agathobacter rectalis (strain ATCC 33656 / DSM 3377 / JCM 17463 / KCTC 5835 / VPI 0990) (Eubacterium rectale).
